3-keto-C18-CoA (cpd16783) in ModelSEED biochemistry

Formed in:
- H+ + Malonyl-CoA + Palmitoyl-CoA <=> CoA + CO2 + 3-keto-C18-CoA (rxn12902)
- NAD + 3-hydroxy-C18-CoA <=> NADH + H+ + 3-keto-C18-CoA (rxn12965)
Consumed in:
- NADPH + H+ + 3-keto-C18-CoA <=> NADP + 3-hydroxy-C18-CoA (rxn13001)
- CoA + 3-keto-C18-CoA <=> Acetyl-CoA + Palmitoyl-CoA (rxn13050)